Caption: Activated signalling cascades can alter the epigenetic landscape directly or indirectly by communicating with chromatin regulators. a, Metabolites and nutrient availability influence the activity of many enzymes regulating the epigenome, as these small molecules are used as cofactors. Forexample, oxygen is required for the activity of the JumonjiC (JMJC) family of Lys demethylases. The extent to which a hypoxic environment inhibits the various JMJC demethylases is not known. Hypoxia can lead to histone acetylation around hypoxia-inducible factor 1α (HIF1α) and HIF1β target genes via the recruitment of p300. Dietary Met is a precursor of the methyl donor S-adenosylmethionine (SAM), which is required for DNA, Lys or Arg methylation (Me) events, and glucose metabolism through the tricarboxylic acid (TCA) cycle produces α-ketoglutarate, which is also required for JMJC demethylase activity. Glucose metabolism through thehexosamine biosynthetic pathway produces uridine diphosphate N-acetylglucosamine (UDP-GlcNAc), which is used by O-linked β-d-N-acetylglucosamine transferase (OGT) to trigger O-GlcNAcylation of enzymes that regulate chromatin modification, histones and transcription factors (TFs). Acetyl-CoA that is produced from citrate exiting the TCA cycle also provides the donor group for protein acetylation (Ac). b, A simplified and generic kinase cascade that collides with chromatin modifying factors in the nucleus. Signal-induced post-translational modifications (PTMs) of enzymes (such as phosphorylation) may alter enzyme activity in modifying histone or DNA residues. Enzyme modification of ATP-dependent chromatin remodellers can also alter their effects on nucleosome repositioning, changing the modification landscape or DNA accessibility around particular gene promoters or enhancers. Controlling enhancer activity or responsiveness to signals through nearby histone tail modifications and transcription factor binding site accessibility may be a crucial process in cell fate decisions, as enhancer utilization drives tissue-specific gene expression. Phosphorylation–dephosphorylation events on histone chaperones can alter their ability to deposit histone variants into functionally important genomic areas, such as around the transcriptional start sites of genes. Reader proteins may also be direct targets of signalling cascades; changing the ability of these proteins to recognize the PTMs on chromatin and therefore the recruitment of additional regulators can completely switch the biological consequence of a chromatin modification. Another mechanism at work is complex nucleation initiated by a signalling event. In this case, one or a few proteins are maintained on or nearby their target genes, poised but not active, and acting as a ‘placeholder’ for rapid induction. Upon a signalling event, the placeholders nucleate the remaining protein complex and a function is executed. Due to the rapid nature of this response, complex nucleation may be most prevalent during primary response gene (PRG) induction.
Paper: Emerging roles for chromatin as a signal integration and storage platform. Aimee I. Badeaux, et al. Nat Rev Mol Cell Biol. ;14(4):211-224. PMC4082330, F2
Pathway figure: Emerging roles for chromatin as a signal integration and storage platform
